Hus1 (MGI:MGI:1277962)
Organism: Mus musculus
Type: Gene Ontology causal activity model

Annotated activities:
- Hus1 acts causally upstream of or within response to UV [mutant phenotype: PMID 12529385]
- Hus1 acts causally upstream of or within DNA damage checkpoint signaling [mutant phenotype: PMID 12529385]
- Hus1 acts causally upstream of or within DNA damage response [direct assay: PMID 11790307]
- Hus1 acts causally upstream of or within protein phosphorylation [direct assay: PMID 11790307]